Text mining of the figure suggests these Homo sapiens genes: TCF23, KEAP1, GABPA, NFE2L2, PRODH, SOD1, SOD2, SOD3, CAT, CRAT, GLYAT, HMOX1, NOS1, NOS2, NOS3, NFKB1, RELA, RELB, REL, NFKB2, PIK3CA, PIK3CB, PIK3CD, PIK3CG, PIK3R3, PIK3R4, PIK3R5, PIK3R6, PIK3R1, PIK3R2, CHUK, IKBKB, IKBKG, IKBKE, TBK1, AKT1, AKT2, AKT3

Caption: Oxidative stress promotes the progression of diabetes toward diabetic cognitive dysfunction by figdraw: Hyperglycemia increases mitochondrial respiration, promotes ROS levels, increases NO and NOS in brain mitochondria, and decreases MnSOD GSH-Px activity. Meanwhile, ROS enhances inflammatory factors, leading to cognitive dysfunction (A). Hyperglycemia can promote Nrf2, NQO-1 and HO-1 downregulation, causing continuous oxidative stress, aggravating oxidative damage in the hippocampus, and causing cognitive dysfunction (B) and In the condition of hyperglycemia, POX and MDA increased and SOD activity decreased, which promoted the activation of IKKB/NF-κB and inhibited the activity of PI3K/PKB, further promoted chronic inflammation and impaired insulin signaling pathway, and led to cognitive dysfunction (C)
Paper: Studying targeted oxidation in diabetic cognitive dysfunction based on scientometrics analysis: research progress of natural product approaches. Wenling Tu, et al. Front Endocrinol (Lausanne). 2024;15(NA). PMC11695123, F7
Pathway figure: Studying targeted oxidation in diabetic cognitive dysfunction based on scientometrics analysis: research progress of natural product approaches
